Pathway: purine nucleotide biosynthesis
Organism: Escherichia coli (strain SE11)

Class: Purine metabolism

Regulator: HTH-type transcriptional repressor PurR, gene purR (ECSE_1782), UniProt B6IB98
  Function: Is the main repressor of the genes involved in the de novo synthesis of purine nucleotides, regulating purB, purC, purEK, purF, purHD, purL, purMN and guaBA expression. PurR is allosterically activated to bind its cognate DNA by binding the purine corepressors, hypoxanthine or guanine, thereby effecting transcription repression.
